Pathway figure: CCR7 and the reactive LN
Paper: Of Lymph Nodes and CLL Cells: Deciphering the Role of CCR7 in the Pathogenesis of CLL and Understanding Its Potential as Therapeutic Target. Carlos Cuesta-Mateos, et al. Front Immunol. 2021;12:662866. PMC8024566, F1
Possible Homo sapiens genes, matched automatically to the figure's text: BCR, CCR7, CCL19, CXCR5, CCL21, CXCL13

Caption: CCR7 and the reactive LN. In homeostasis, normal LN show three main cellular compartments: the cortex (B zone), the paracortex (T zone) and the medulla. Upon antigen stimulation, the primary follicles evolve to secondary follicles, made up of a germinal center (GC) and surrounding mantle zone. In reactive LN, CCR7 is necessary for the entry of naïve B cells, naïve T cells (TN), regulatory T cells (TREG, not shown), central memory T cells (TCM, not shown), and dendritic cells (DCs). CCR7 guides lymphocyte homing through high endothelial venules (HEVs) in the paracortex [1] whereas DCs preferentially use afferent lymphatics [2]. CCR7 also drives interstitial migration of these immune subsets in the T zone facilitating, for instance, the interaction of TN with antigen presenting cells such as B cells and DCs [3]. Upon activation, T cells are directed to the medulla following CCL19 gradients. CCL19 signaling also induces CCR7 internalization and the up-regulation of the egressing receptor S1P1. The balance between CCR7 and S1P1 is needed for the movement of activated T cells from the T zone to the medulla [4]. Similarly, a fine-tuned balance between CCR7 and CXCR5 allows the migration of activated B cells through the T zone and the follicle. In a first step, CCR7 is down-modulated while a concomitant up-regulation of CXCR5 allows activated B cells to enter into the follicle [5]. In reactive follicles, fully developed GC are polarized into two regions clearly differentiated: the dark zone (DZ) and the light zone (LZ). Although GC B cells re-express CCR7, migration of GC B cells between both regions relies on the CXCR5-CXCL13 axis [6]. In the DZ, GC B cells (centroblasts) interact with stromal cells, proliferate (clonal expansion) and undergo somatic hypermutation on the immunoglobulin genes. In the LZ, hypermutated resting GC B cells (centrocytes) interact with a dense network of CXCL13hi follicular dendritic cells (FDCs) and CXCR5hi follicular helper T cells (TFH). FDCs display antigen and secrete cytokines and chemokines (CXCL13) that attract B cells and TFH to the GC. TFH are specialized CD4+ PD-1+ T cells that express BCL-6 and secrete cytokines that promote B cell proliferation and differentiation. TFH deliver survival signals to GC B cells through a number of different pathways, including CD40-CD40L, PD1-PDL1, and IL-21. The pro-survival signals from TFH counteract pro-apoptotic signals from the FAS-FASL pathway. Crosstalk of centrocytes with FDCs and THF allows the class-switch recombination and the selection of B cells. Centrocytes with the appropriate antigen affinity are selected to become memory B cells or antibody secreting plasma cells. The centrocytes that are not selected undergo apoptosis and are removed by tingible-body macrophages (TBM). Expression of CCR7 allows memory B cells to exit from follicles back to the T zone and, from there, to the medulla [7]. S1P1-expressing T cells and B cells move towards the efferent vessels following S1P gradients [8]. Notation: this scheme shows the main cell types in a reactive LN and in the GC, however in these complex tissues participate additional subtypes not listed here that can be further reviewed elsewhere (, , , ).
